Kinase: UHMK1 (U2AF homology motif kinase 1)
Species: Homo sapiens
Database: PhosphoSitePlus kinase-substrate dataset
Notation: residue and position, then seven residues on each side, with modifiable residues in lower case

Substrates (5):
- SF1 (splicing factor 1): S80 PPNPEDRsPsPEPIy in SF1-HH (in vivo and in vitro); S82 NPEDRsPsPEPIyNs in SF1-HH (in vivo and in vitro)
- STMN1 (stathmin 1): S38 sVPEFPLsPPkKkDL in Stathmin (in vivo, mouse kinase); S38 sVPEFPLsPPkKkDL in Stathmin (in vitro)
- PIMREG (PICALM interacting mitotic regulator): S131 GAQKGsGsPtHsLsQ in RCS1 (in vivo and in vitro)
- CDKN1B (cyclin dependent kinase inhibitor 1B): S10 NVRVSNGsPsLErMD (in vivo and in vitro)
- NCOA3 (nuclear receptor coactivator 3): S1062 DQLHtLLsNtDAtGL in Nuc_rec_co-act (in vivo and in vitro); T1067 LLsNtDAtGLEEIDR in Nuc_rec_co-act (in vivo and in vitro)
